Organism: Glycine max (Soybean) (Glycine hispida)

Sub-pathway: (R)-lactate from methylglyoxal
Step 1 of 2: Lactoylglutathione lyase, gene GLXI, UniProt Q9ZS21, EC 4.4.1.5
  (R)-S-lactoylglutathione = methylglyoxal + glutathione [RHEA:19069] PMID:10666306
  Cofactors: Zn(2+)
  Function: Catalyzes the conversion of hemimercaptal, formed from methylglyoxal and glutathione, to S-lactoylglutathione. Active toward the hemithioacetal adducts formed by reacting methylglyoxal or phenylglyoxal with glutathione, homoglutathione or gamma-glutamylcysteine, showing no preference for homoglutathione adducts over glutathione adducts.

Pathway: methylglyoxal degradation (secondary metabolite metabolism) in Glycine max (Soybean) (Glycine hispida).
